PI3K/AKT/mTOR Dysregulation and Reprogramming Metabolic Pathways in Renal Cancer: Crosstalk with the VHL/HIF Axis
PI3K/AKT/mTOR Dysregulation and Reprogramming Metabolic Pathways in Renal Cancer: Crosstalk with the VHL/HIF Axis. Silviu Constantin Badoiu, et al. Int J Mol Sci. 2023 May;24(9). PMC10179314, F1

Renal cancer is characterized by overexpression of growth factors; epidermal growth factor (EGF), vascular endothelial growth factor (VEGF), and insulin growth factor (IGF) that will induce the activation of the phosphatidyl-3-kinase-protein-kinase B-mammalian target of rapamycin (PI3K/AKT/mTOR) and RAS/MEK/ERK (RAS/mitogen-activated protein kinase/extracellular signal-regulated kinase). Further, this molecular signaling pathway inhibits the Von Hippel-Lindau (VHL) gene leading to the activation of hypoxia-inducible factors (HIFs) involved in renal cancer-reprogramming metabolism. Therefore, regarding glucose metabolism, this malignancy has increased glycolysis, glycogenolysis, pentose phosphate pathway (PPP), and increased tricarboxylic acid cycle (TCA), leading to lactate, pyruvate, NADPH, ribose-5-phosphate, malate, succinate, citrate, and acetyl-CoA accumulation. Additionally, the RAS/MEK/ERK signaling pathway promotes glycolysis and TCA. The compounds that resulted from altering glucose metabolism are involved in glutathione (GSH) regeneration, lipids, nucleotides, and amino acids (AA) biosynthesis. Fatty acids (FA) are used to produce energy by β-oxidation. Lipid metabolism alterations also include synthesis of FA, TAG (triacylglycerols), cholesterol, ceramides, sphingolipids, and phosphatidylcoline/phosphatidylethanolamine. Amino acids such as glutamine can suffer several modifications forming glutamate, α-ketoglutarate, and aspartate. The intermediates together with increased Tyr (tyrosine) and decreased Arg (arginine) and Trp (tryptophan) will be used by renal cancer cells for the synthesis of new AA, nucleotides, FA, citrate, oxaloacetate (OAA), and pyrimidine bases. All these compounds that result from the altered pathway lead to cancer cell survival, aggressiveness, and metastasis. These characteristics of malignant tumors are also promoted by cyclin D1 deregulation produced by mTORC1 by activating S6K and 4E-BP1. + represents activation; − means inhibited

Automatic matches of the figure's words to Homo sapiens gene names (unchecked): HGF, EGF, EGFR, VHL, MTOR
